IL-17 F signaling pathway is epigenetically altered in malignant COPD and non-malignant COPD lung airway epithelial cells
Emerging roles of T helper 17 and regulatory T cells in lung cancer progression and metastasis. Erin A. Marshall, et al. Mol Cancer. 2016;15:67. PMC5082389, Fig. 5

The IL-17 F signaling pathway is epigenetically altered in malignant COPD and non-malignant COPD lung airway epithelial cells. Top disrupted downstream molecular components of the IL-17 F pathway are involved in mediating inflammatory and anti-microbial processes. Genes involved in IL-17A signaling pathways and that overlap with deregulations in the IL-17 F signaling pathway are also depicted. CCL2: chemokine (C-C motif) ligand 2; CXCL1: chemokine (C-X-C motif) ligand 1; G-CSF: granulocyte colony-stimulating factor 3; CX3CL1: chemokine (C-X3-C motif) ligand 1, GM-CSF: granulocyte-macrophage colony-stimulating factor; HBD1: defensin beta 1; IL: interleukin; IL-17RA: interleukin 17 receptor A; IL- 17RC: interleukin 17 receptor C; LCN2: lipocalin 2

Possible Homo sapiens genes, matched automatically to the figure's text: CXCL1, LCN2, IL17RC
